Left side:
- 1'-[1,2-diacyl-sn-glycero-3-phospho],3'-[1-acyl-sn-glycero-3-phospho]-glycerol [2-monolysocardiolipin(2−)]: CHEBI:64743; formula C12H17O16P2R3, charge -2; SMILES [1*]C(=O)OC[C@H](COP(=O)([O-])OCC(O)COP(=O)([O-])OC[C@H](O)COC([3*])=O)OC([2*])=O
- octanoyl-CoA [octanoyl-CoA(4−)]: CHEBI:57386; formula C29H46N7O17P3S, charge -4; SMILES CCCCCCCC(=O)SCCNC(=O)CCNC(=O)[C@H](O)C(C)(C)COP(=O)([O-])OP(=O)([O-])OC[C@H]1O[C@@H](n2cnc3c(N)ncnc32)[C@H](O)[C@@H]1OP(=O)([O-])[O-]
Right side:
- 1'-[1,2-diacyl-sn-glycero-3-phospho],3'-[1-acyl,2-octanoyl-sn-glycero-3-phospho]-glycerol [2'-capryloylcardiolipin(2−)]: CHEBI:75990; formula C20H31O17P2R3, charge -2; SMILES *C(=O)OC[C@H](COP(=O)([O-])OCC(O)COP(=O)([O-])OC[C@@H](COC(*)=O)OC(=O)CCCCCCC)OC(*)=O
- CoA [coenzyme A(4−)]: CHEBI:57287; formula C21H32N7O16P3S, charge -4; SMILES CC(C)(COP(=O)([O-])OP(=O)([O-])OC[C@H]1O[C@@H](n2cnc3c(N)ncnc32)[C@H](O)[C@@H]1OP(=O)([O-])[O-])[C@@H](O)C(=O)NCCC(=O)NCCS
Reaction SMILES (left to right): [1*]C(=O)OC[C@H](COP(=O)([O-])OCC(O)COP(=O)([O-])OC[C@H](O)COC([3*])=O)OC([2*])=O.CCCCCCCC(=O)SCCNC(=O)CCNC(=O)[C@H](O)C(C)(C)COP(=O)([O-])OP(=O)([O-])OC[C@H]1O[C@@H](N2C=NC3=C2N=CN=C3N)[C@H](O)[C@@H]1OP(=O)([O-])[O-]>>*C(=O)OC[C@H](COP(=O)([O-])OCC(O)COP(=O)([O-])OC[C@@H](COC(*)=O)OC(=O)CCCCCCC)OC(*)=O.CC(C)(COP(=O)([O-])OP(=O)([O-])OC[C@H]1O[C@@H](N2C=NC3=C2N=CN=C3N)[C@H](O)[C@@H]1OP(=O)([O-])[O-])[C@@H](O)C(=O)NCCC(=O)NCCS
Status: approved, chemically balanced.

Enzymes curated in Swiss-Prot (4 proteins, 4 organisms):
- Mus musculus (Mouse): Lclat1, Lysocardiolipin acyltransferase 1 (Q3UN02; physiological direction left-to-right; experimental; PMID:15152008)
- Danio rerio (Zebrafish) (Brachydanio rerio): lclat1, Lysocardiolipin acyltransferase 1 (Q6NYV8; physiological direction left-to-right; by similarity)
- Gallus gallus (Chicken): LCLAT1, Lysocardiolipin acyltransferase 1 (Q5F3X0; physiological direction left-to-right; by similarity)
- Homo sapiens (Human): LCLAT1, Lysocardiolipin acyltransferase 1 (Q6UWP7; physiological direction left-to-right; by similarity)

Literature: PMID:15152008

These participants make up RHEA:38623: 1'-[1,2-diacyl-sn-glycero-3-phospho],3'-[1-acyl-sn-glycero-3-phospho]-glycerol + octanoyl-CoA = 1'-[1,2-diacyl-sn-glycero-3-phospho],3'-[1-acyl,2-octanoyl-sn-glycero-3-phospho]-glycerol + CoA
